Curated chemical-gene interactions, Comparative Toxicogenomics Database
Organism: organism not stated

The compound binds to protein modified form:
- APP (PMID 20359466)

The compound results in decreased susceptibility to protein modified form:
- APP (PMID 20359466)

Interactions in context:
- the compound inhibits the reaction [APP protein modified form results in increased abundance of Reactive Oxygen Species] (PMID 20359466)
- the compound inhibits the reaction [APP protein modified form results in increased activity of CASP3 protein] (PMID 20359466)
- the compound inhibits the reaction [APP protein results in decreased activity of CAT protein] (PMID 19631265)
- the compound inhibits the reaction [APP protein results in increased activity of CASP3 protein] (PMID 19631265)

Compound: N-(2-(2-(2-aminoethoxy)ethoxy)ethyl)-N-butyl-6-decyl-1,3,5-triazine-2,4-diamine (MeSH C545493)
